Pathway figure: Proline metabolic pathway
Paper: PPARγ and Proline Oxidase in Cancer. James M. Phang, et al. PPAR Res. 2008;2008:542694. PMC2490722, F1
Candidate Homo sapiens genes, from OCR of the figure and alias matching: WDTC1, PYCR1, DECR1, ATP8A2, GNAS, GNAL

Caption: Proline metabolic pathway. Abbreviations: PRO, proline; P5C, Δ1-pyrroline-5-carboxylate; GLU, glutamate; GSA, glutamic-gamma-semialdehyde; ORN, ornithine. Enzyme names not shown: A, P5C Synthase; B, P5C dehydrogenase; C, spontaneous; D, ornithine aminotransferase.
